A drug

## Properties
Formula: C27H33N9O15P2
Exact mass: 785.1571
Mol weight: 785.55

## Efficacy
Supplement (vitamin B2)

The drug described above: Flavin adenine dinucleotide (JAN)
KEGG drug D00005
Also called: Adeflavin (TN)

## Classification
Risk category of Japanese OTC drugs > Third-class OTC drugs > Inorganic and organic chemicals > Flavin adenine dinucleotide

## Comment
Coenzyme form of vitamin B2
Same as: C00016
Chemical structure group: DG02941

## Cross-references
CAS: 146-14-5
PubChem: 7847073
ChEBI: 16238
PDB-CCD: FAD[PDBj] FAE[PDBj]
LigandBox: D00005
J-GLOBAL: J39.053D
